Disease: Japanese encephalitis
KEGG disease H01533
Category: Viral infectious disease

Japanese encephalitis is an infection of the central nervous system caused by Japanese encephalitis virus (JEV), a flavivirus in the Flaviviridae family of +ssRNA viruses, and transmitted by Culex mosquitoes. JEV was first isolated in 1924 in Japan.

[Pathogens]
Japanese encephalitis virus

[Parent group]
Mosquito-borne viral encephalitis

[Classification]
Human diseases in ICD-11 classification > 01 Certain infectious or parasitic diseases > Viral infections of the central nervous system > 1C85  Japanese encephalitis
Genome-based classification of infectious diseases > Viral infections > Infections caused by +ssRNA viruses
Infectious diseases by law in Japan [br08406.html]
Specified pathogens by law in Japan [br08416.html]

[Cross-references]
ICD-11: 1C85
MeSH: D004672

[References]
van den Hurk AF et al. Ecology and geographical expansion of Japanese encephalitis virus. Annu Rev Entomol 54:17-35 (2009) doi:10.1146/annurev.ento.54.110807.090510
Tiroumourougane SV et al. Japanese viral encephalitis. Postgrad Med J 78:205-15 (2002) doi:10.1136/pmj.78.918.205
Campbell GL et al. Estimated global incidence of Japanese encephalitis: a systematic review. Bull World Health Organ 89:766-74, 774A-774E (2011) doi:10.2471/BLT.10.085233
